SNARE complex (Stx5, Gosr2, Sec22b, Bet1)
Rattus norvegicus, CORUM

SNARE (N-ethylmaleimide-sensitive factor attachment protein receptor) complexes are responsible for membrane fusion in the secretory pathway.

Functions: protein binding; protein transport; protein transporter activity; intra-Golgi vesicle-mediated transport; vesicle fusion; synaptic vesicle transport; synaptic vesicle exocytosis; Golgi apparatus; endosome
Purification: coimmunoprecipitation
Reference: PMID 14742712

Subunits (4):
- Stx5 (syntaxin 5): Syntaxin-5
- Bet1 (Bet1 golgi vesicular membrane trafficking protein): BET1 homolog
- Gosr2 (golgi SNAP receptor complex member 2): Golgi SNAP receptor complex member 2
- Sec22b (SEC22 homolog B, vesicle trafficking protein): Vesicle-trafficking protein SEC22b
